Possible Homo sapiens genes, matched automatically to the figure's text: MAPK3, MAPK1, GNAQ, JAK2, NTRK1, JAK1, EGFR, HGF, STAP2, STAT3, SOCS3, STAT2, STAT5B, STAT4, STAT6, NFKBIZ, PTK6, HTR2A

Caption: GeneMANIA focus and Pathvisio de novo pathway contextualization. (A) GeneMANIA results for STAT3; interactor molecules can either represent physical interaction (red), co-expression (purple), genetic interaction (green), shared protein domain (yellow). (B) Pathvisio NFKB and JAK/STAT signaling pathway section with added elements from GeneMANIA highlighted in purple; STAT3 analyzed gene highlighted in yellow box, blue boxes represent feedback loops. analyzed gene highlighted in yellow box, blue boxes represent feedback loops.
Paper: Integrative OMICS Data-Driven Procedure Using a Derivatized Meta-Analysis Approach. Karla Cervantes-Gracia, et al. Front Genet. 2022;13:828786. PMC8855827, F5
Pathway figure: Integrative OMICS Data-Driven Procedure Using a Derivatized Meta-Analysis Approach
